Automatic matches of the figure's words to Homo sapiens gene names (unchecked): LIF, CSF2, CCL2, NAMPT, CXCL10, ERAP1, CXCL2, CCL4, IL15, BMP2, TNF, IL6, TNFSF10, C1R, CXCL9, IFNB1, SDC4, HLA-A, TLR2, IL15RA, ICAM1, CD40, CD69, VCAM1, NOS2, GBP2, RSAD2, NFKBIA, PSMB9, TAP1, TAP2, IRF1, DAXX, IRF7, TFEC, NFKBIZ, EGR1, CCL5, TNFAIP3

Caption: BRO priming of NFkB target gene expression in the absence of virus. Regulation of NFkB target gene expression by BRO in absence of virus. Analysis obtained using IPA. Red or pink (upregulated), green (downregulated), gray or white (does not meet cut-off criteria or not involved in the pathway). Black solid arrows (direct interaction); black dotted arrows (indirect interaction).
Paper: Transcriptomic Analysis Reveals Priming of The Host Antiviral Interferon Signaling Pathway by Bronchobini® Resulting in Balanced Immune Response to Rhinovirus Infection in Mouse Lung Tissue Slices. Stella Marie Reamon-Buettner, et al. Int J Mol Sci. 2019 May;20(9):2242. PMC6540047, F6
Pathway figure: BRO priming of NFkB target gene expression in the absence of virus
